Possible Homo sapiens genes, matched automatically to the figure's text: FAS, DES

Caption: Biosynthetic route of fatty acids and half maximal inhibitory concentration (IC50) values of each tested fatty acid against the urate transport mediated by URAT1. The IC50 values are from , and . Three polyunsaturated fatty acids with substantial URAT1-inhibitory activities are indicated in red. N.D., not determined in this study; FAs, fatty acids; des, desaturase; elo, elongase. The metabolic pathway is adapted from a previous report [], with some modifications.
Paper: Omega-3 Polyunsaturated Fatty Acids Inhibit the Function of Human URAT1, a Renal Urate Re-absorber. Hiroki Saito, et al. Nutrients. 2020 Jun;12(6):1601. PMC7353071, Figure A4
Pathway figure: Biosynthetic route of fatty acids and half maximal inhibitory concentration (IC50) values of each tested fatty acid against the urate transport mediated by URAT1
